vent (ZFIN:ZDB-GENE-010108-2)
Organism: Danio rerio
Type: Gene Ontology causal activity model

Annotated activities:
- ventx acts causally upstream of or within regulation of endodermal cell fate specification [genetic interaction: PMID 23364327]
- ventx acts causally upstream of or within regulation of mesodermal cell fate specification [genetic interaction: PMID 20950598]
- ventx acts causally upstream of or within dorsal/ventral pattern formation [genetic interaction: PMID 20950598]